EC 2.7.8.11: CDP-diacylglycerol-inositol 3-phosphatidyltransferase (BRENDA) (part 1 of 3)
KEGG pathways: Glycerophospholipid metabolism; Inositol phosphate metabolism
MetaCyc pathways: 3-phosphoinositide biosynthesis; D-myo-inositol (1,4,5)-trisphosphate biosynthesis; phosphatidylinositol biosynthesis II (eukaryotes); superpathway of phospholipid biosynthesis II (plants)

Protein:
- Bos taurus, Candida albicans, Oryctolagus cuniculus, Saccharomyces cerevisiae, no activity in Escherichia coli, Mycobacterium tuberculosis, Chlamydomonas reinhardtii, Tetrahymena vorax, Tetrahymena vorax V2S, Danio rerio, Solanum tuberosum, Zea mays, Homo sapiens [Wootton 1977, Antonsson 1996, Antonsson 1997, Nikawa 1997, Justin 2002, Norman 2002, Blouin 2003, Han 2005, Riggs 2007, Murphy 2011, Davy de Virville 2010, Zhai 2012, Morii 2013]
- castor bean; Ricinus communis [Sexton 1978]
- chicken; Gallus gallus [Antonsson 1997]
- dog; Canis lupus familiaris [Parries 1985]
- dog; canine; Canis lupus familiaris [Parries 1984, Kasinathan 1988]
- erythrocytes infected with; Plasmodium knowlesi [Elabbadi 1994]
- gene AtPIS1, cDNA; Arabidopsis thaliana [Justin 2002]
- gene AtPIS1, cDNA; ecotype Columbia:2; Arabidopsis thaliana [Justin 2003]
- guinea pig; Cavia porcellus [Murthy 1982, Prottey 1967, Antonsson 1997]
- human; Homo sapiens [Antonsson 1994, Antonsson 1997]
- human; cell line A431; Homo sapiens [Imoto 1992]
- maize, L. cv. Mona; Zea mays [Justin 1995]
- mouse; Mus musculus [Hokin-Neaverson 1977, Deguchi 2002]
- rabbit, New Zealand white; Oryctolagus cuniculus [Bleasdale 1979]
- rat; Rattus norvegicus [Rao 1974, Takenawa 1977, Cubitt 1989, Monaco 1994, Antonsson 1997, Nikawa 1997, Deguchi 2002]
- soybean; Glycine max [Robinson 1982]
- turkey; Meleagris gallopavo [Antonsson 1997]
- yeast; Saccharomyces cerevisiae [Fischl 1986, Klezovitch 1993, Nikawa 1997]
- yeast, PI synthase mutant strain D501-1; no activity in Saccharomyces cerevisiae [Xue 2000]
- yeast; wild-type strain S288C(alpha gal2); Saccharomyces cerevisiae [Fischl 1983, Carman 1992]
- CDIPT (O14735) (human); Homo sapiens [Lykidis 1997]
- Cdipt (P70500); Saccharomyces cerevisiae [Morii 2013]
- PF3D7_1315600 (C0H5B7), Q2MJB9; Plasmodium falciparum [Wengelnik 2007]
- PIS (A0A075T0L0); Gossypium hirsutum [Long 2018]
- PIS (Q6KBS8); Trypanosoma brucei [Martin 2006]
- PIS (Q6UG58); Zea mays, Zea mays DH4866 [Liu 2013]
- PIS1 (P06197); Saccharomyces cerevisiae, Saccharomyces cerevisiae BY4742 [Bochud 2015]
- PIS2 (Q8GUK6) (PIS2 (Q8GUK6): gene AtPIS2, putative phosphatidylinositol synthase that appears to be encoded by a genomic fragment present in BAC clone F20m13); Arabidopsis thaliana [Xue 2000]
- PIS2 (Q8GUK6), PIS1 (Q8LBA6) (PIS2 (Q8GUK6): ecotype Columbia-0; PIS1 (Q8LBA6): ecotype Columbia-0); Arabidopsis thaliana [Loefke 2008]
- Q2MJB8; Plasmodium knowlesi [Wengelnik 2007]
- Q8H1S8; Brassica napus [Das 2005]
- Q9XY91 (cDNA fragment TgPIS1 encoding PtIns synthase; Q9XY91: cDNA fragment TgPIS2 potentially encoding PtIns synthase); Toxoplasma gondii, Toxoplasma gondii 76K [Seron 2000]

Natural substrates and products:
- cytosolically made inositol and CDP-diacylglycerol can access the active site of the yeast PI synthase Pis1 from the cytosolic side; Saccharomyces cerevisiae, Saccharomyces cerevisiae BY4742 [Bochud 2015]
- CDP-diacylglycerol + D-myo-inositol -> CMP + phosphatidyl-1D-myo-inositol (key step in lipid biosynthesis); Arabidopsis thaliana [Loefke 2008]
- CDP-diacylglycerol + myo-inositol -> CMP + 1-phosphatidyl-1D-myo-inositol; Homo sapiens, Saccharomyces cerevisiae, Saccharomyces cerevisiae BY4742, Zea mays, Zea mays DH4866 [Morii 2013, Bochud 2015, Liu 2013]
- CDP-diacylglycerol + myo-inositol -> CMP + phosphatidyl-1D-myo-inositol (phosphatidylinositol synthase activity increased when zinc is depleted from the growth medium. Analysis of a zrt1DELTA zrt2DELTA mutant defective in plasma membrane zinc transport indicates that the cytoplasmic levels of zinc are responsible for the regulation of phosphatidylinositol synthase. Regulation of PIS1 gene expression by zinc depletion is mediated by the zinc-regulated transcription factor Zap1p. Direct in-teraction between glutathione S-transferase (GST)-Zap1p 687880 and a putative upstream activating sequence (UAS) zinc-responsive element in the PIS1); Saccharomyces cerevisiae [Han 2005]
- CDP-diacylglycerol + myo-inositol <=> CMP + phosphatidyl-1D-myo-inositol; Cavia porcellus, Homo sapiens, Mus musculus, Oryctolagus cuniculus, Canis lupus familiaris, Saccharomyces cerevisiae, Rattus norvegicus, Plasmodium knowlesi, Candida albicans, Gallus gallus, Meleagris gallopavo, Toxoplasma gondii, Toxoplasma gondii 76K, Arabidopsis thaliana, Mycobacterium tuberculosis [Murthy 1982, Lykidis 1997, Prottey 1967, Hokin-Neaverson 1977, Bleasdale 1979, Parries 1985, Fischl 1986, Kasinathan 1988, Cubitt 1989, Carman 1992, Imoto 1992, Klezovitch 1993, Elabbadi 1994, Monaco 1994, Antonsson 1996, Antonsson 1997, Nikawa 1997, Seron 2000, Xue 2000, Deguchi 2002, Justin 2002, Norman 2002, Justin 2003]
- CDP-diacylglycerol + myo-inositol <=> CMP + phosphatidyl-1D-myo-inositol (enzyme catalyzes the final step of de novo synthesis of phosphatidylinositol); Rattus norvegicus, Bos taurus, Ricinus communis, Glycine max, Canis lupus familiaris, Zea mays [Rao 1974, Takenawa 1977, Wootton 1977, Sexton 1978, Robinson 1982, Parries 1984, Justin 1995, Antonsson 1997]
- CDP-diacylglycerol + myo-inositol <=> CMP + phosphatidyl-1D-myo-inositol (enzyme plays a role in resynthesis of phosphatidylinositol during agonist-stimulated inositol-phospholipid metabolism); Canis lupus familiaris [Parries 1984]
- CDP-diacylglycerol + myo-inositol <=> CMP + phosphatidyl-1D-myo-inositol (formation of membrane phospholipids essential for the growth); Saccharomyces cerevisiae [Fischl 1983]
- CDP-diacylglycerol + myo-inositol <=> CMP + phosphatidyl-1D-myo-inositol (key enzyme in cell membrane biosynthesis); Homo sapiens [Antonsson 1994]
- CDP-diacylglycerol + myo-inositol <=> CMP + phosphatidyl-1D-myo-inositol (membrane lipid biosynthesis); Chlamydomonas reinhardtii [Blouin 2003]

Substrates and products:
- CDP, CTP, UMP, AMP, and GMP, are no substrates; Mus musculus [Hokin-Neaverson 1977]
- UDP-diacylglycerol, ADP-diacylglycerol, and GDP-diacylglycerol are inactive as substrates; Homo sapiens [Antonsson 1997]
- enzyme also catalyzes diacylglycerol-independent exchange reaction between phosphatidylinositol and inositol; Ricinus communis, Saccharomyces cerevisiae, Arabidopsis thaliana, Chlamydomonas reinhardtii [Sexton 1978, Klezovitch 1993, Justin 2002, Blouin 2003]
- formation of novel non-myo-inositol-containing second messengers, preferred non-myo-inositols are scyllo- and chiro-inositol; Tetrahymena vorax, Tetrahymena vorax V2S [Riggs 2007]
- highly efficient conversion of biological mixture of CDP-diacylglycerol substrates (synthesised from phosphatidylethanolamine in plant leaves) into phosphatidyl-1D-myo-inositol mainly containing palmitic, acid linoleic acid and linolenic acid, complete conversion of CDP-diacylglycerol residues containing palmitic, acid linoleic acid and linolenic acid; Arabidopsis thaliana [Loefke 2008]
- in transgenic plants, elevated formation of phosphatidic acid, phosphatidylinositol, and polyphosphoinositide (PtdIns(4,5)P, PtdIns(4,5)P2) that are enriched in polyunsaturated fatty acids compared to wild-type plants; Arabidopsis thaliana [Loefke 2008]
- in transgenic plants, elevated formation of phosphatidic acid, phosphatidylinositol, phosphatidylethanolamine and diacylglycerol containing less polyunsaturated fatty acids but more saturated and monounsaturated fatty acids, no change in fatty acid composition of polyphopshoinositides compared to wild-type plants; Arabidopsis thaliana [Loefke 2008]
- microsomal fraction contains additional PdtIn: inositol phosphatidyl transferase activity (inositol headgroup exchange, 20 min, 30°C) between myo-, scyllo-, 1D-chiro-inositol and phosphatidyl-myo-inositol, increased in presence of CMP, least specificity for 1L-chiro- and muco-inositol; Tetrahymena vorax, Tetrahymena vorax V2S [Riggs 2007]
- moderate conversion of biological mixture of CDP-diacylglycerol substrates (synthesised from phosphatidylethanolamine in plant leaves) into phosphatidyl-1D-myo-inositol mainly containing palmitic acid and little linoleic acid, non-converted CDP-diacylglycerol residues containing linoleic acid and linolenic acid; Arabidopsis thaliana [Loefke 2008]
- myo- and scyllo-inositol preferred inositol isomers for PtdIn synthase activity, least specificity for muco-inositol; Tetrahymena vorax, Tetrahymena vorax V2S [Riggs 2007]
- partial complementation of PIS activity by overexpression of PfPIS/ScPIS hybrids in ScPIS1-deficient Saccharomyces cerevisiae mutant strain BY4743, analysis by enzyme assay (30°C, yeast membrane pellet, in presence of 18 mM octyl-beta-D-glucopyranoside) or lipid incorporation and extraction; Plasmodium falciparum [Wengelnik 2007]
- preference of C18-fatty acid CDP-diacylglycerol substrates; Arabidopsis thaliana [Loefke 2008]
- preference of polyansaturated C18-fatty acid CDP-diacylglycerol substrates; Arabidopsis thaliana [Loefke 2008]
- 1-stearoyl-2-arachidonoylphosphatidylinositol + CMP <=> CDP-1-stearoyl-2-arachidonoylglycerol + myo-inositol; Mus musculus [Hokin-Neaverson 1977]
- 2-deoxy-CDP-diacylglycerol + myo-inositol <=> CMP + ?; Homo sapiens [Antonsson 1994]
- 2-deoxy-CDP-diacylglycerol + myo-inositol <=> CMP + ? (maximal activity only 36% of the optimal activity reached with CDP-diacylglycerol); Candida albicans [Antonsson 1996]
- 2-deoxy-CDP-diacylglycerol + myo-inositol <=> CMP + ? (optimal activity is 25% higher then with CDP-diacylglycerol); Homo sapiens [Antonsson 1997]
- CDP-1-arachidonoyl-2-stearoylglycerol + myo-inositol <=> CMP + 1-arachidonoyl-2-stearoylphosphtidylinositol (6% of the activity with CDP-1-stearoyl-2-oleoylglycerol); Cavia porcellus [Murthy 1982]
- CDP-1-stearoyl-2-arachidonoylglycerol + myo-inositol <=> CMP + 1-stearoyl-2-arachidonoylphosphatidylinositol (4% of the activity with CDP-1-stearoyl-2-oleoylglycerol); Cavia porcellus [Murthy 1982]
- CDP-1-stearoyl-2-oleoylglycerol + myo-inositol <=> CMP + 1-stearoyl-2-oleoylphosphatidylinositol; Cavia porcellus [Murthy 1982]
- CDP-diacylglycerol + 1D-chiro-inositol -> CMP + phosphatidyl-1D-chiro-inositol (conversion of 30.9% CDP-diacylglycerol (utilization significant compared to background, p: 0.05), microsomal fraction, 30°C, 20 min); Tetrahymena vorax [Riggs 2007]
- CDP-diacylglycerol + 1L-chiro-inositol -> CMP + phosphatidyl-1L-chiro-inositol (conversion of 25.1% CDP-diacylglycerol (non-significant), microsomal fraction, 30°C, 20 min); Tetrahymena vorax [Riggs 2007]
- CDP-diacylglycerol + allo-inositol -> CMP + phosphatidyl-allo-inositol (83% of the activity on myo-inositol); Tetrahymena vorax, Tetrahymena vorax V2S [Riggs 2007]
- CDP-diacylglycerol + allo-inositol -> CMP + phosphatidyl-allo-inositol (conversion of 23.2% CDP-diacylglycerol (non-significant), microsomal fraction, 30°C, 20 min); Tetrahymena vorax, Tetrahymena vorax V2S [Riggs 2007]
- CDP-diacylglycerol + D-chiro-inositol -> CMP + phosphatidyl-chiro-inositol (82% of the activity on myo-inositol); Tetrahymena vorax [Riggs 2007]
- CDP-diacylglycerol + D-myo-inositol -> CMP + phosphatidyl-1D-myo-inositol (D-myo-inositol substrates: phosphatidylethanolamine, phosphatidic acid, overexpressed enzyme in bacterial membrane pellets, 30 min, 22°C, pH 8, 1% (v/v) Triton X-100, 20 mM MgCl2; product: fatty acid analysis by thin-layer chromatography); Arabidopsis thaliana [Loefke 2008]
- CDP-diacylglycerol + epi-inositol -> CMP + phosphatidyl-epi-inositol (62% of the activity on myo-inositol); Tetrahymena vorax [Riggs 2007]
- CDP-diacylglycerol + epi-inositol -> CMP + phosphatidyl-epi-inositol (conversion of 31.1% CDP-diacylglycerol (utilization significant compared to background, p: 0.01), microsomal fraction, 30°C, 20 min); Tetrahymena vorax [Riggs 2007]
- CDP-diacylglycerol + L-chiro-inositol -> CMP + phosphatidyl-chiro-inositol (67% of the activity on myo-inositol); Tetrahymena vorax [Riggs 2007]
- CDP-diacylglycerol + muco-inositol -> CMP + phosphatidyl-muco-inositol (41% of the activity on myo-inositol); Tetrahymena vorax [Riggs 2007]
- CDP-diacylglycerol + muco-inositol -> CMP + phosphatidyl-muco-inositol (conversion of 15.2% CDP-diacylglycerol (non-significant), microsomal fraction, 30°C, 20 min); Tetrahymena vorax [Riggs 2007]
- CDP-diacylglycerol + myo-inositol -> CMP + 1-phosphatidyl-1D-myo-inositol; Bos taurus [Wootton 1977]
- CDP-diacylglycerol + myo-inositol -> CMP + 1-phosphatidyl-1D-myo-inositol (specificity of PI synthase for the substrates, no activity with 1L-myo-inositol 1-phosphate); Homo sapiens, Saccharomyces cerevisiae [Morii 2013]
- CDP-diacylglycerol + myo-inositol -> CMP + phosphatidyl-1D-myo-inositol; Saccharomyces cerevisiae [Han 2005]
- CDP-diacylglycerol + myo-inositol -> CMP + phosphatidyl-1D-myo-inositol (high specificityfor myo-inositol); Trypanosoma brucei [Martin 2006]
- CDP-diacylglycerol + myo-inositol -> CMP + phosphatidyl-myo-inositol (conversion of 37.4% CDP-diacylglycerol (utilization significant compared to background, p: 0.01), microsomal fraction, standard reaction: 20 min, 30°C, pH 8, 2 mM MgCl2, 2 mM MnCl2, 1.6 mM Triton X-100; product: analyses by liquid scintillation counting and thin-layer chromatography); Tetrahymena vorax [Riggs 2007]
- CDP-diacylglycerol + myo-inositol -> CMP + phosphatidyl-myo-inositol (myo-inositol and scyllo-inositol are preferred substrates); Tetrahymena vorax [Riggs 2007]
- CDP-diacylglycerol + myo-inositol -> CMP + phosphatidyl-myo-inositol (parasite membrane extracts, infected red blood cells); Plasmodium falciparum [Wengelnik 2007]
- CDP-diacylglycerol + myo-inositol <=> CMP + phosphatidyl-1D-myo-inositol; Rattus norvegicus, Bos taurus, Ricinus communis, Glycine max, Saccharomyces cerevisiae, Canis lupus familiaris, Homo sapiens, Zea mays, Chlamydomonas reinhardtii [Rao 1974, Takenawa 1977, Wootton 1977, Sexton 1978, Robinson 1982, Fischl 1983, Parries 1984, Antonsson 1994, Justin 1995, Antonsson 1997, Blouin 2003]
- CDP-diacylglycerol + scyllo-inositol -> CMP + phosphatidyl-scyllo-inositol (conversion of 33.7% CDP-diacylglycerol (utilization significant compared to background, p: 0.01), microsomal fraction, 30°C, 20 min); Tetrahymena vorax [Riggs 2007]
- CDP-diacylglycerol + scyllo-inositol -> CMP + phosphatidyl-scyllo-inositol (myo-inositol and scyllo-inositol are preferred substrates); Tetrahymena vorax [Riggs 2007]
- CDP-diarachidonoylglycerol + myo-inositol <=> CMP + diarachidonoylphosphatidylinositol (9% of the activity with CDP-1-stearoyl-2-oleoylglycerol); Cavia porcellus [Murthy 1982]
- CDP-didecanoyl-sn-glycerol + myo-inositol <=> CMP + didecanoylphosphatidylinositol (preferred substrate); Bos taurus [Wootton 1977]
- CDP-diheptadecanoylglycerol + D-myo-inositol -> CMP + 1,2-diheptadecanoyl-phosphatidyl-1D-myo-inositol; Arabidopsis thaliana [Loefke 2008]
- CDP-dilinoleoylglycerol + D-myo-inositol -> CMP + 1,2-dilinoleoyl-phosphatidyl-1D-myo-inositol; Arabidopsis thaliana [Loefke 2008]
- CDP-dilinoleoylglycerol + D-myo-inositol -> CMP + 1,2-dilinoleoyl-phosphatidyl-1D-myo-inositol (highest activity, preferred in competition assay additionally containing 1,2-dipalmitoyl-, 1,2-dioleoyl-, and 1,2-diheptadecanoyl-CDP-diacylglycerol); Arabidopsis thaliana [Loefke 2008]
- CDP-dioleoylglycerol + D-myo-inositol -> CMP + 1,2-dioleoyl-phosphatidyl-1D-myo-inositol; Arabidopsis thaliana [Loefke 2008]
- CDP-dioleoylglycerol + D-myo-inositol -> CMP + 1,2-dioleoyl-phosphatidyl-1D-myo-inositol (highest activity, preferred in competition assay additionally containing 1,2-dipalmitoyl-, 1,2-dilinoleoyl-, and 1,2-diheptadecanoyl-CDP-diacylglycerol); Arabidopsis thaliana [Loefke 2008]
- CDP-dioleoylglycerol + myo-inositol <=> CMP + dioleoylphosphatidylinositol; Bos taurus, Oryctolagus cuniculus [Wootton 1977, Bleasdale 1979]
- CDP-dipalmitin + myo-inositol -> ?; Canis lupus familiaris [Kasinathan 1988]
- CDP-dipalmitoyl-sn-glycerol + myo-inositol -> CMP + dipalmitoylphosphatidylinositol; Cavia porcellus [Murthy 1982]
- CDP-dipalmitoyl-sn-glycerol + myo-inositol <=> CMP + dipalmitoylphosphatidylinositol; Bos taurus [Wootton 1977]
- CDP-dipalmitoylglyceride + myo-inositol -> ?; Ricinus communis [Sexton 1978]
- CDP-dipalmitoylglycerol + D-myo-inositol -> CMP + 1,2-dipalmitoyl-phosphatidyl-1D-myo-inositol; Arabidopsis thaliana [Loefke 2008]
- CDP-distearoylglycerol + myo-inositol <=> CMP + distearoylphosphatidylinositol (38% of the activity with CDP-1-stearoyl-2-oleoylglycerol); Cavia porcellus [Murthy 1982]
- CDPdipalmitoyl-sn-glycerol + myo-inositol <=> CMP + dipalmitoylphosphatidylinositol (70% of the activity with CDP-1-stearoyl-2-oleoylglycerol); Cavia porcellus [Murthy 1982]

Cofactors:
- NAD+; Mycobacterium tuberculosis [Norman 2002]

Metals and ions:
- Ca2+ is ineffective; Plasmodium knowlesi [Elabbadi 1994]
- replacement of Mn2+ or Mg2+ with 1 mM Co2+ give approximately 10% of maximal activity, 1 mM Zn2+, Ni2+, Cu2+, Ca2+ and Fe2+ does not activate the enzyme; Canis lupus familiaris [Parries 1984]
- slight or no effect by calcium, cobalt, copper, iron, lithium, molybdenum, zinc ions; Tetrahymena vorax [Riggs 2007]
- synergistic effect of Mg2+ and Mn2+, optimum condition: 2 mM MgCl2, 2 mM MnCl2; Tetrahymena vorax [Riggs 2007]
- Mg2+; Bos taurus, Canis lupus familiaris, Saccharomyces cerevisiae, Rattus norvegicus, Homo sapiens, Plasmodium knowlesi, Cavia porcellus, Oryctolagus cuniculus, Toxoplasma gondii, Arabidopsis thaliana [Wootton 1977, Parries 1984, Fischl 1986, Cubitt 1989, Antonsson 1994, Elabbadi 1994, Antonsson 1997, Nikawa 1997, Seron 2000, Xue 2000]
- Mg2+ (either Mg2+ or Mn2+ ions are necessary); Cavia porcellus, Rattus norvegicus, Saccharomyces cerevisiae [Prottey 1967, Takenawa 1977, Fischl 1983]
- Mg2+ (less effect at more than 5 mM); Tetrahymena vorax [Riggs 2007]
- Mg2+ (reaction and reverse reaction dependent on either Mg2+ or Mn2+); Oryctolagus cuniculus, Candida albicans [Bleasdale 1979, Antonsson 1996]
- Mg2+ (required); Saccharomyces cerevisiae [Bochud 2015]
- Mg2+ (stimulation, maximum catalytic activity in presence of 2 mM MgCl2 plus 2 mM MnCl2. Less stimulatory above 5 mM); Tetrahymena vorax [Riggs 2007]
- Mn2+; Mus musculus, Bos taurus, Ricinus communis, Canis lupus familiaris, Saccharomyces cerevisiae, Rattus norvegicus, Homo sapiens, Plasmodium knowlesi, Candida albicans, Cavia porcellus, Oryctolagus cuniculus, Toxoplasma gondii, Chlamydomonas reinhardtii [Hokin-Neaverson 1977, Wootton 1977, Sexton 1978, Parries 1984, Fischl 1986, Cubitt 1989, Antonsson 1994, Elabbadi 1994, Monaco 1994, Antonsson 1996, Antonsson 1997, Nikawa 1997, Seron 2000, Blouin 2003]
- Mn2+ (absolute requirement, reaction is dependent on for maximum activity); Saccharomyces cerevisiae [Fischl 1983]
- Mn2+ (either Mn2+ or Mg2+ ions are necessary); Cavia porcellus, Rattus norvegicus [Prottey 1967, Takenawa 1977]
- Mn2+ (greater effect than Mg2+, less effect at more than 5 mM); Tetrahymena vorax [Riggs 2007]
- Mn2+ (reaction and reverse reaction dependent on either Mn2+ or Mg2+); Oryctolagus cuniculus [Bleasdale 1979]
- Mn2+ (required); Homo sapiens, Saccharomyces cerevisiae [Morii 2013]
- Mn2+ (stimulation, maximum catalytic activity in presence of 2 mM MgCl2 plus 2 mM MnCl2. Less stimulatory above 5 mM); Tetrahymena vorax [Riggs 2007]

Activators (+):
- 2-mercaptoethanol (enhances enzyme activity); Bos taurus [Wootton 1977]
- Triton X-100; Glycine max, Homo sapiens, Rattus norvegicus [Robinson 1982, Antonsson 1994, Nikawa 1997]
- Triton X-100 (0.1% increases activity by 15fold); Rattus norvegicus [Monaco 1994]
- Triton X-100 (reaction is dependent on for maximum activity); Saccharomyces cerevisiae [Fischl 1983, Nikawa 1997]

Inhibitors (-):
- AMP CMP, GMP, UMP, TMP, TDP, and GDP are not inhibitory, triphosphates are even more inhibitory than diphosphates; Homo sapiens [Antonsson 1994]
- AMP CMP, GMP, UMP, TMP, TDP, and GDP are not inhibitory, triphosphates are even more inhibitory than diphosphates; no inhibition with 2-deoxy-CDP-diacylglycerol; Homo sapiens [Antonsson 1997]
- inactivated by thioreactive reagents; Saccharomyces cerevisiae [Fischl 1983, Carman 1992]
- no substrate inhibition with 2-deoxy-CDPdiacylglycerol, CMP and to a lesser extent AMP shows low inhibition of the enzyme; Candida albicans [Antonsson 1996]
- the Pis1 enzyme structure is strongly affected by mild detergents. Cys53 and Cys154 are residing close to the bottom of the cytosolic cavity of Pis1 and are accessible for small detergent molecules; Saccharomyces cerevisiae [Bochud 2015]
- 6-O-(N-heptyl-carbamoyl)methyl-alpha-D-glucopyranoside (Hecameg, above 5 mM); Rattus norvegicus [Monaco 1994]
- ADP; Homo sapiens, Candida albicans [Antonsson 1994, Antonsson 1996]
- AMP (non-competitive inhibition); Cavia porcellus [Murthy 1982]
- ATP; Homo sapiens, Candida albicans [Antonsson 1994, Antonsson 1996]
- bovine serum albumin (slight inhibition); Rattus norvegicus [Rao 1974]
- Ca2+; Oryctolagus cuniculus, Canis lupus familiaris, Rattus norvegicus, Homo sapiens, Bos taurus, Cavia porcellus [Bleasdale 1979, Kasinathan 1988, Cubitt 1989, Antonsson 1994, Antonsson 1997]
- Ca2+ (inhibition above 2 mM); Bos taurus, Plasmodium knowlesi [Wootton 1977, Elabbadi 1994]
- Ca2+ (markedly inhibits about 0.5 mM); Cavia porcellus [Prottey 1967]
- CaCl2; Homo sapiens, Candida albicans [Antonsson 1994, Antonsson 1996]
- Cd2+; Saccharomyces cerevisiae [Fischl 1983]
- CDP; Candida albicans [Antonsson 1996]
- CDP (competitive inhibition); Homo sapiens [Antonsson 1994]
- CDP-diacylglycerol; Mus musculus [Hokin-Neaverson 1977]
- CDP-diacylglycerol (above 0.4 mM); Rattus norvegicus [Antonsson 1997]
- CDP-diacylglycerol (above 0.5 mM); Homo sapiens [Antonsson 1997]
- CDP-dipalmitoylglyceride (above 1.2 mM); Ricinus communis [Sexton 1978]
- Cetylpyridinium chloride; Oryctolagus cuniculus [Bleasdale 1979]
- cetyltrimethylammonium bromide (strong inhibition); Rattus norvegicus [Rao 1974]
- CTP; Homo sapiens, Candida albicans [Antonsson 1994, Antonsson 1996]
- diphosphate; Homo sapiens [Antonsson 1994, Antonsson 1997]
- diphosphate (most efficient inhibitor); Candida albicans [Antonsson 1996]
- dodecylmaltoside (DDM, enzyme Pis1 is highly sensitive to non-denaturing detergent, and low concentrations (0.05%) of dodecylmaltoside change the accessibility of single substituted Cys in the mutated active site of an otherwise cysteine free version of enzyme Pis1. Slightly higher detergent concentrations inactivate the enzyme. Complete inactivation of Pis1 by 1% DDM is the consequence of a rather drastic loss of 3D structure); Saccharomyces cerevisiae [Bochud 2015]
- GTP; Homo sapiens, Candida albicans [Antonsson 1994, Antonsson 1996]
- hexachlorocyclohexane; Canis lupus familiaris, Homo sapiens [Parries 1985, Imoto 1992]
- hexachlorocyclohexane (inhibition is non-competitive and not specific for inositol processing enzymes); Homo sapiens [Antonsson 1997]
- Hg2+; Saccharomyces cerevisiae [Fischl 1983]
- Inosose-2 (competitive to inositol); Rattus norvegicus [Takenawa 1977]
- Inostamycin; Homo sapiens, Mus musculus, Rattus norvegicus [Imoto 1992, Deguchi 2002]
- iodoacetamide; Rattus norvegicus [Rao 1974]
- iodoacetate; Rattus norvegicus [Rao 1974]
- myo-inositol (product inhibition); Mus musculus [Hokin-Neaverson 1977]
- myo-inositol (substrate inhibition above 1 mM); Rattus norvegicus [Cubitt 1989]
- N-ethylmaleimide; Rattus norvegicus [Takenawa 1977]
- p-chloromercuribenzene sulfonate; Rattus norvegicus, Saccharomyces cerevisiae [Rao 1974, Takenawa 1977, Fischl 1983]
- phosphate; Homo sapiens, Candida albicans [Antonsson 1994, Antonsson 1996, Antonsson 1997]
- Sodium dodecyl sulfate; Oryctolagus cuniculus [Bleasdale 1979]
- Triton X-100; Oryctolagus cuniculus [Bleasdale 1979]
- Triton X-100 (above 1%); Candida albicans [Antonsson 1996]
- Triton X-100 (inhibits at all concentrations tested); Ricinus communis [Sexton 1978]
- TTP; Homo sapiens, Candida albicans [Antonsson 1994, Antonsson 1996]
- Tween 20; Oryctolagus cuniculus [Bleasdale 1979]
- Tween 80; Oryctolagus cuniculus [Bleasdale 1979]
- UDP; Homo sapiens, Candida albicans [Antonsson 1994, Antonsson 1996]
- UTP; Homo sapiens, Candida albicans [Antonsson 1994, Antonsson 1996]
- Zn2+; Saccharomyces cerevisiae, Homo sapiens [Fischl 1983, Antonsson 1994]
- ZnCl2; Homo sapiens, Candida albicans [Antonsson 1994, Antonsson 1996]

References:
[Murthy 1982] Murthy, P.P.N.; Agranoff, B.W. Stereospecific synthesis and enzyme studies of CDP-diacylglycerols (1982), Biochim. Biophys. Acta, 712, 473-483.
[Lykidis 1997] Lykidis, A.; Jackson, P.; Rock, C.O.; Jackowski, S. The role of CDP-diacylglycerol synthetase and phosphatidylinositol synthase activity levels in the regulation of cellular phosphatidylinositol content (1997), J. Biol. Chem., 272, 33402-33409.
[Prottey 1967] Prottey, C.; Hawthorne, J.N. The biosynthesis of phosphatidic acid and phosphatidylinositol in mammalian pancreas (1967), Biochem. J., 105, 379-392.
[Rao 1974] Rao, R.H.; Strickland, K.P. On the solubility, stability and partial purification of CDPdiacyl-sn-glycerol: inositol transferase from rat brain (1974), Biochim. Biophys. Acta, 348, 306-314.
[Hokin-Neaverson 1977] Hokin-Neaverson, M.; Sadeghian, K.; Harris, D.W.; Merrin, J.S. Synthesis of CDP-diglyceride from phosphatidylinositol and CMP (1977), Biochem. Biophys. Res. Commun., 78, 364-371.
[Takenawa 1977] Takenawa, T.; Egawa, K. CDP-diglyceride:inositol transferase from rat liver. Purification and properties (1977), J. Biol. Chem., 252, 5419-5423.
[Wootton 1977] Wootton, J.A.; Kinsella, J.E. Properties of cytidinediphosphodiacyl-sn-glycerol:myoinositol transferase of bovine mammary tissue (1977), Int. J. Biochem., 8, 449-456.
[Sexton 1978] Sexton, J.S.; Moore, T.S. Phosphatidylinositol synthesis in castor bean endosperm (1978), Plant Physiol., 62, 978-980.
[Bleasdale 1979] Bleasdale, J.E.; Wallis, P.; MacDonald, P.C.; Johnston, J.M. Characterization of the forward and reverse reactions catalyzed by CDP-diacylglycerol:inositol transferase in rabbit lung tissue (1979), Biochim. Biophys. Acta, 575, 135-147.
[Robinson 1982] Robinson, M.L.; Carman, G.M. Solubilization of microsomal-associated phosphatidylinositol synthase from germinating soybeans (1982), Plant Physiol., 69, 146-149.
[Fischl 1983] Fischl, A.S.; Carman, G.M. Phosphatidylinositol biosynthesis in Saccharomyces cerevisiae: purification and properties of microsome-associated phosphatidylinositol synthase (1983), J. Bacteriol., 154, 304-311.
[Parries 1984] Parries, G.S.; Hokin-Neaverson, M. Phosphatidylinositol synthase from canine pancreas: solubilization by n-octyl glucopyranoside and stabilization by manganese (1984), Biochemistry, 23, 4785-4791.
[Parries 1985] Parries, G.S.; Hokin-Neaverson, M. Inhibition of phosphatidylinositol synthase and other membrane-associated enzymes by stereoisomers of hexachlorocyclohexane (1985), J. Biol. Chem., 260, 2687-2693.
[Fischl 1986] Fischl, A.S.; Homann, M.J.; Poole, M.A.; Carman, G.M. Phosphatidylinositol synthase from Saccharomyces cerevisiae. Reconstitution, characterization, and regulation of activity (1986), J. Biol. Chem., 261, 3178-3183.
[Kasinathan 1988] Kasinathan, C.; Kirchberger, M.A. Presence of a Ca2+-sensitive CDPdiglyceride-inositol transferase in canine cardiac sarcoplasmic reticulum (1988), Biochemistry, 27, 2834-2839.
[Cubitt 1989] Cubitt, A.B.; Gershengorn, M.C. Characterization of a salt-extractable phosphatidylinositol synthase from rat pituitary-tumour membranes (1989), Biochem. J., 257, 639-644.
[Carman 1992] Carman, G.M.; Fischl, A.S. Phosphatidylinositol synthase from yeast (1992), Methods Enzymol., 209, 305-312.
[Imoto 1992] Imoto, M.; Taniguchi, Y.; Umezawa, K. Inhibition of CDP-DG: inositol transferase by inostamycin (1992), J. Biochem., 112, 299-302.
[Klezovitch 1993] Klezovitch, O.; Brandenburger, Y.; Geindre, M.; Deshusses, J. Characterization of reactions catalysed by yeast phosphatidylinositol synthase (1993), FEBS Lett., 320, 256-260.
[Antonsson 1994] Antonsson, B.E. Purification and characterization of phosphatidylinositol synthase from human placenta (1994), Biochem. J., 297, 517-522.
[Elabbadi 1994] Elabbadi, N.; Ancelin, M.L.; Vial, H.J. Characterization of phosphatidylinositol synthase and evidence of a polyphosphoinositide cycle in Plasmodium-infected erythrocytes (1994), Mol. Biochem. Parasitol., 63, 179-192.
[Monaco 1994] Monaco, M.E.; Feldman, M.; Kleinberg, D.L. Identification of rat liver phosphatidylinositol synthase as a 21 kDa protein (1994), Biochem. J., 304, 301-305.
[Justin 1995] Justin, A.M.; Hmyene, A.; Kader, J.C.; Mazliak, P. Compared selectivities of the phosphatidylinositol-synthase from maize coleoptiles either in microsomal membranes or after solubilization (1995), Biochim. Biophys. Acta, 1255, 161-166.
[Antonsson 1996] Antonsson, B.E.; Klig, L.S. Candida albicans phosphatidylinositol synthase has common features with both Saccharomyces cerevisiae and mammalian phosphatidylinositol synthases (1996), Yeast, 12, 449-456.
[Antonsson 1997] Antonsson, B. Phosphatidylinositol synthase from mammalian tissues (1997), Biochim. Biophys. Acta, 1348, 179-186.
[Nikawa 1997] Nikawa, J.; Yamashita, S. Phosphatidylinositol synthase from yeast (1997), Biochim. Biophys. Acta, 1348, 173-178.
[Seron 2000] Seron, K.; Dzierszinski, F.; Tomavo, S. Molecular cloning, functional complementation in Saccharomyces cerevisiae and enzymatic properties of phosphatidylinositol synthase from the protozoan parasite Toxoplasma gondii (2000), Eur. J. Biochem., 267, 6571-6579.
[Xue 2000] Xue, H.W.; Hosaka, K.; Plesch, G.; Mueller-Roeber, B. Cloning of Arabidopsis thaliana phosphatidylinositol synthase and functional expression in the yeast pis mutant (2000), Plant Mol. Biol., 42, 757-764.
[Deguchi 2002] Deguchi, A.; Segawa, K.; Hosaka, K.; Weinstein, I.B.; Umezawa, K. Overexpression of phosphatidylinositol synthase enhances growth and G1 progression in NIH3T3 cells (2002), Jpn. J. Cancer Res., 93, 157-166.
[Justin 2002] Justin, A.M.; Kader, J.C.; Collin, S. Phosphatidylinositol synthesis and exchange of the inositol head are catalysed by the single phosphatidylinositol synthase 1 from Arabidopsis (2002), Eur. J. Biochem., 269, 2347-2352.
[Norman 2002] Norman, R.A.; McAlister, M.S.; Murray-Rust, J.; Movahedzadeh, F.; Stoker, N.G.; McDonald, N.Q. Crystal structure of inositol 1-phosphate synthase from Mycobacterium tuberculosis, a key enzyme in phosphatidylinositol synthesis (2002), Structure, 10, 393-402.
[Blouin 2003] Blouin, A.; Lavezzi, T.; Moore, T.S. Membrane lipid biosynthesis in Chlamydomonas reinhardtii. Partial characterization of CDP-diacylglycerol:myo-inositol 3-phosphatidyltransferase (2003), Plant Physiol. Biochem., 41, 11-16.
[Justin 2003] Justin, A.M.; Kader, J.C.; Collin, S. Synthetic capacity of Arabidopsis phosphatidylinositol synthase 1 expressed in Escherichia coli (2003), Biochim. Biophys. Acta, 1634, 52-60.
[Han 2005] Han, S.H.; Han, G.S.; Iwanyshyn, W.M.; Carman, G.M. Regulation of the PIS1-encoded phosphatidylinositol synthase in Saccharomyces cerevisiae by zinc (2005), J. Biol. Chem., 280, 29017-29024.
[Das 2005] Das, S.; Hussain, A.; Bock, C.; Keller, W.A.; Georges, F. Cloning of Brassica napus phospholipase C2 (BnPLC2), phosphatidylinositol 3-kinase (BnVPS34) and phosphatidylinositol synthase1 (BnPtdIns S1) - comparative analysis of the effect of abiotic stresses on the expression of phosphatidylinositol signal transduction-related genes in B. napus (2005), Planta, 220, 777-784.
[Martin 2006] Martin, K.L.; Smith, T.K. Phosphatidylinositol synthesis is essential in bloodstream form Trypanosoma brucei (2006), Biochem. J., 396, 287-295.
[Riggs 2007] Riggs, B.M.; Lansley, T.A.; Ryals, P.E. Phosphatidylinositol synthase of Tetrahymena: inositol isomers as substrates in phosphatidylinositol biosynthesis and headgroup exchange reactions (2007), J. Eukaryot. Microbiol., 54, 119-124.
[Wengelnik 2007] Wengelnik, K.; Vial, H.J. Characterisation of the phosphatidylinositol synthase gene of Plasmodium species (2007), Res. Microbiol., 158, 51-59.
[Loefke 2008] Loefke, C.; Ischebeck, T.; Koenig, S.; Freitag, S.; Heilmann, I. Alternative metabolic fates of phosphatidylinositol produced by phosphatidylinositol synthase isoforms in Arabidopsis thaliana (2008), Biochem. J., 413, 115-124.
[Murphy 2011] Murphy, T.R.; Vihtelic, T.S.; Ile, K.E.; Watson, C.T.; Willer, G.B.; Gregg, R.G.; Bankaitis, V.A.; Hyde, D.R. Phosphatidylinositol synthase is required for lens structural integrity and photoreceptor cell survival in the zebrafish eye (2011), Exp. Eye Res., 93, 460-474.
[Davy de Virville 2010] Davy de Virville, J.; Brown, S.; Cochet, F.; Soler, M.N.; Hoffelt, M.; Ruelland, E.; Zachowski, A.; Collin, S. Assessment of mitochondria as a compartment for phosphatidylinositol synthesis in Solanum tuberosum (2010), Plant Physiol. Biochem., 48, 952-960.
[Zhai 2012] Zhai, S.M.; Gao, Q.; Xue, H.W.; Sui, Z.H.; Yue, G.D.; Yang, A.F.; Zhang, J.R. Overexpression of the phosphatidylinositol synthase gene from Zea mays in tobacco plants alters the membrane lipids composition and improves drought stress tolerance (2012), Planta, 235, 69-84.
[Morii 2013] Morii, H.; Ogawa, M.; Fukuda, K.; Taniguchi, H. Ubiquitous distribution of phosphatidylinositol phosphate synthase and archaetidylinositol phosphate synthase in bacteria and archaea, which contain inositol phospholipid (2013), Biochem. Biophys. Res. Commun., 443, 86-90.
[Bochud 2015] Bochud, A.; Conzelmann, A. The active site of yeast phosphatidylinositol synthase Pis1 is facing the cytosol (2015), Biochim. Biophys. Acta, 1851, 629-640.
[Liu 2013] Liu, X.; Zhai, S.; Zhao, Y.; Sun, B.; Liu, C.; Yang, A.; Zhang, J. Overexpression of the phosphatidylinositol synthase gene (ZmPIS) conferring drought stress tolerance by altering membrane lipid composition and increasing ABA synthesis in maize (2013), Plant Cell Environ., 36, 1037-1055.
[Long 2018] Long, Q.; Yue, F.; Liu, R.; Song, S.; Li, X.; Ding, B.; Yan, X.; Pei, Y. The phosphatidylinositol synthase gene (GhPIS) contributes to longer, stronger, and finer fibers in cotton (2018), Mol. Genet. Genomics, 293, 1139-1149 .